tanshinone
Rattus norvegicus, Comparative Toxicogenomics Database, MeSH C021751

Tanshinone results in increased expression of protein:
- Nos3, Prkg1, Trpv4 (PMID 39089414)
- Hmox1 (PMID 19356721)

Tanshinone results in increased expression of mRNA:
- Phgdh (PMID 31108107)
- Trpv4 (PMID 39089414)

Tanshinone results in increased phosphorylation of protein:
- Akt1 (PMID 34655285)

Tanshinone results in decreased expression of protein:
- Igf2r (PMID 34655285)

Interactions in context:
- tanshinone inhibits the reaction [Rifampin results in decreased expression of ABCB11 mRNA] (PMID 35544702)
- tanshinone inhibits the reaction [Rifampin results in decreased expression of ABCB11 protein] (PMID 35544702)
- tanshinone inhibits the reaction [Silicon Dioxide results in increased expression of ACTA2 protein] (PMID 32097614)
- Fulvestrant inhibits the reaction [tanshinone inhibits the reaction [IGF2 protein mutant form results in decreased phosphorylation of AKT1 protein]] (PMID 34655285)
- tanshinone inhibits the reaction [IGF2 protein mutant form results in decreased phosphorylation of AKT1 protein] (PMID 34655285)
- tanshinone promotes the reaction [IGF2 protein mutant form results in increased expression of BAD protein] (PMID 34655285)
- Fulvestrant inhibits the reaction [tanshinone inhibits the reaction [IGF2 protein mutant form results in increased cleavage of CASP3 protein]] (PMID 34655285)
- tanshinone inhibits the reaction [IGF2 protein mutant form results in increased cleavage of CASP3 protein] (PMID 34655285)
- tanshinone promotes the reaction [IGF2 protein mutant form results in increased expression of CYCS protein] (PMID 34655285)
- tanshinone inhibits the reaction [Oxygen deficiency results in increased expression of EDN1 protein] (PMID 28985491)
- tanshinone inhibits the reaction [Oxygen deficiency results in increased expression of EDNRA protein] (PMID 28985491)
- tanshinone inhibits the reaction [Oxygen deficiency results in decreased expression of EDNRB protein] (PMID 28985491)
- tanshinone inhibits the reaction [Silicon Dioxide results in increased expression of FN1 protein] (PMID 32097614)
- [tanshinone co-treated with Fulvestrant] inhibits the reaction [IGF2 protein mutant form results in increased expression of GNAQ protein] (PMID 34655285)
- [Fulvestrant co-treated with tanshinone] promotes the reaction [IGF2 protein mutant form results in increased expression of PPP3CA protein] (PMID 34655285)
- Fulvestrant inhibits the reaction [tanshinone inhibits the reaction [IGF2 protein mutant form results in decreased expression of PIK3R1 protein]] (PMID 34655285)
- [IGF2 protein mutant form co-treated with tanshinone] results in decreased expression of IGF2R protein (PMID 34655285)
- tanshinone inhibits the reaction [IGF2 protein mutant form results in decreased expression of PIK3R1 protein] (PMID 34655285)
- tanshinone promotes the reaction [IGF2 protein mutant form results in increased expression of PPP3CA protein] (PMID 34655285)
- tanshinone inhibits the reaction [Estrogens deficiency results in decreased expression of NANOG protein] (PMID 31108107)
- [tanshinone co-treated with Rifampin] results in increased expression of NFE2L2 mRNA (PMID 33307820)
- tanshinone inhibits the reaction [Rifampin results in decreased expression of NFE2L2 mRNA] (PMID 33307820)
- tanshinone inhibits the reaction [Rifampin results in decreased expression of NFE2L2 protein] (PMID 33307820)
- tanshinone inhibits the reaction [Oxygen deficiency results in decreased expression of NOS3 protein] (PMID 28985491)
- tanshinone inhibits the reaction [Estrogens deficiency results in increased methylation of PHGDH promoter] (PMID 31108107)
- tanshinone inhibits the reaction [Estrogens deficiency results in decreased expression of POU5F1 protein] (PMID 31108107)
- [HC-067047 co-treated with tanshinone] results in decreased expression of PRKG1 protein (PMID 39089414)
- [tanshinone co-treated with Rifampin] results in increased expression of SLC10A1 mRNA (PMID 33307820)
- [tanshinone co-treated with Rifampin] results in increased expression of SLC10A1 protein (PMID 33307820)
- tanshinone inhibits the reaction [Rifampin results in decreased expression of SLC10A1 protein] (PMID 33307820)
- tanshinone inhibits the reaction [Estrogens deficiency results in decreased expression of SOX2 protein] (PMID 31108107)
- tanshinone inhibits the reaction [cobaltous chloride results in increased expression of SPP1 protein] (PMID 19356721)

Effects on cell and tissue processes:
- 2-(4-morpholinyl)-8-phenyl-4H-1-benzopyran-4-one inhibits the reaction [tanshinone inhibits the reaction [IGF2 protein mutant form results in increased apoptotic process]], in Myoblasts, Cardiac, Cell Line (PMID 34655285)
- Fulvestrant inhibits the reaction [tanshinone inhibits the reaction [IGF2 protein mutant form results in increased apoptotic process]], in Myoblasts, Cardiac, Cell Line (PMID 34655285)
- Fulvestrant inhibits the reaction [tanshinone inhibits the reaction [[IGF2 protein mutant form results in increased cleavage of CASP3 protein] which results in increased apoptotic process]], in Myocytes, Cardiac, Cell Line (PMID 34655285)
- PIK3R1 protein affects the reaction [tanshinone inhibits the reaction [IGF2 protein mutant form results in increased apoptotic process]], in Myoblasts, Cardiac, Cell Line (PMID 34655285)
- tanshinone inhibits the reaction [IGF2 protein mutant form results in increased apoptotic process], in Myoblasts, Cardiac, Cell Line (PMID 34655285)
- tanshinone inhibits the reaction [[IGF2 protein mutant form results in increased cleavage of CASP3 protein] which results in increased apoptotic process], in Myocytes, Cardiac, Cell Line (PMID 34655285)
- tanshinone results in increased apoptotic process, in Myocytes, Cardiac, Cell Line (PMID 34655285)
- tanshinone inhibits the reaction [[[Rifampin affects bile acid metabolic process] which affects the abundance of Bile Acids and Salts] which results in decreased abundance of Taurocholic Acid], in Bile Ducts (PMID 35544702)
- tanshinone inhibits the reaction [[[Rifampin affects bile acid metabolic process] which affects the abundance of Bile Acids and Salts] which results in decreased abundance of Taurocholic Acid], in Bile Canaliculi (PMID 35544702)
- tanshinone inhibits the reaction [[Rifampin affects import into cell] which results in decreased uptake of Taurocholic Acid], in Hepatocytes, Cells, Cultured (PMID 33307820)
- tanshinone inhibits the reaction [Rifampin results in increased leukocyte migration involved in inflammatory response], in Liver (PMID 35544702)
- Fulvestrant inhibits the reaction [tanshinone inhibits the reaction [IGF2 protein mutant form results in increased mitochondrial depolarization]], in Myoblasts, Cardiac, Cell Line, Mitochondria (PMID 34655285)
- tanshinone inhibits the reaction [IGF2 protein mutant form results in increased mitochondrial depolarization], in Myoblasts, Cardiac, Cell Line, Mitochondria (PMID 34655285)
- tanshinone inhibits the reaction [Rifampin results in increased necrotic cell death], in Hepatocytes (PMID 35544702)
- [Enzyme Inhibitors results in decreased activity of PHGDH protein] inhibits the reaction [tanshinone inhibits the reaction [Estrogens deficiency results in increased negative regulation of mesenchymal stem cell proliferation]], in Bone Marrow, Stromal Cells, Cells, Cultured (PMID 31108107)
- tanshinone inhibits the reaction [Estrogens deficiency results in increased negative regulation of mesenchymal stem cell proliferation], in Bone Marrow, Stromal Cells, Cells, Cultured (PMID 31108107)
- tanshinone inhibits the reaction [Oxygen deficiency results in increased negative regulation of nitric oxide biosynthetic process], in Aorta (PMID 28985491)
- [Enzyme Inhibitors results in decreased activity of PHGDH protein] inhibits the reaction [tanshinone inhibits the reaction [Estrogens deficiency results in increased negative regulation of somatic stem cell population maintenance]], in Bone Marrow, Stromal Cells, Cells, Cultured (PMID 31108107)
- tanshinone inhibits the reaction [Estrogens deficiency results in increased negative regulation of somatic stem cell population maintenance], in Bone Marrow, Stromal Cells, Cells, Cultured (PMID 31108107)
- [Enzyme Inhibitors results in decreased activity of PHGDH protein] inhibits the reaction [tanshinone inhibits the reaction [Estrogens deficiency results in increased positive regulation of cellular senescence]], in Bone Marrow, Stromal Cells, Cells, Cultured (PMID 31108107)
- tanshinone inhibits the reaction [Estrogens deficiency results in increased positive regulation of cellular senescence], in Bone Marrow, Stromal Cells, Cells, Cultured (PMID 31108107)
- tanshinone inhibits the reaction [Silicon Dioxide results in increased positive regulation of collagen biosynthetic process], in Lung (PMID 32097614)
- tanshinone inhibits the reaction [Silicon Dioxide results in increased positive regulation of epithelial to mesenchymal transition], in Lung (PMID 32097614)
- tanshinone inhibits the reaction [Oxygen deficiency promotes the reaction [Acetylcholine inhibits the reaction [Phenylephrine results in increased positive regulation of vascular associated smooth muscle contraction]]], in Aorta (PMID 28985491)
- tanshinone inhibits the reaction [Oxygen deficiency promotes the reaction [EDN1 protein results in increased positive regulation of vascular associated smooth muscle contraction]], in Aorta (PMID 28985491)
- HC-067047 inhibits the reaction [tanshinone inhibits the reaction [Potassium results in increased vasoconstriction]], in Mesenteric Arteries (PMID 39089414)
- tanshinone inhibits the reaction [Potassium results in increased vasoconstriction], in Mesenteric Arteries (PMID 39089414)
